N(6)-cyclopentyladenosine
Mus musculus, Comparative Toxicogenomics Database, MeSH C048599

Interactions in context:
- [8-cyclopentyl-1,3-dimethylxanthine binds to and results in decreased activity of ADORA1 protein] inhibits the reaction [[Caffeine co-treated with [N(6)-cyclopentyladenosine binds to and results in increased activity of ADORA1 protein]] results in decreased susceptibility to Methamphetamine] (PMID 7996441)
- [Caffeine co-treated with [N(6)-cyclopentyladenosine binds to and results in increased activity of ADORA1 protein]] results in decreased susceptibility to Methamphetamine (PMID 7996441)
